# ATP-dependent RNA helicase DDX19/DBP5
KEGG ortholog K18655
Symbol: DDX19, DBP5
EC: 5.6.2.7

Pathways
Nucleocytoplasmic transport (map03013)
mRNA surveillance pathway (map03015)

Functional classification
KEGG Orthology (KO) > Brite Hierarchies > Protein families: genetic information processing > Messenger RNA biogenesis
Enzymes > 5. Isomerases > 5.6  Isomerases altering macromolecular conformation > 5.6.2  Enzymes altering nucleic acid conformation > 5.6.2.7  DEAD-box RNA helicase
Messenger RNA biogenesis > Eukaryotic type > mRNA surveillance and transport factors > Transport factors > Other transport factors

Genes in model organisms
Homo sapiens (human): DDX19B, DDX19A
Mus musculus (house mouse): Ddx19a, Ddx19b
Drosophila melanogaster (fruit fly): 3L:27279316..>27422159 Dbp80
Caenorhabditis elegans (nematode): ddx-19
Saccharomyces cerevisiae (budding yeast): DBP5
Arabidopsis thaliana (thale cress): LOS4
Rattus norvegicus (rat): Ddx19a, Ddx19b
Danio rerio (zebrafish): ddx19b, ddx19a
Schizosaccharomyces pombe (fission yeast): dbp5
Oryza sativa japonica (Japanese rice): OJ1134F05.6

Cross-references
COG: COG0513
GO: 0003724

References
Montpetit B et al. A conserved mechanism of DEAD-box ATPase activation by nucleoporins and InsP6 in mRNA export. Nature 472:238-42 (2011) doi:10.1038/nature09862
von Moeller H et al. The mRNA export protein DBP5 binds RNA and the cytoplasmic nucleoporin NUP214 in a mutually exclusive manner. Nat Struct Mol Biol 16:247-54 (2009) doi:10.1038/nsmb.1561
